SynGO synapse annotation of Myo6
Organism: Mus musculus
Type: Gene Ontology causal activity model
Rationale: Literal (Fig.2): "This indicates that Myo6 interacts with other proteins at the PSD, in addition to F-actin. In contrast, ATP treatment of Triton X-100 (TX)-permeabilized synaptosomes resulted in the release of the majority of Myo6 from the pellet fraction, suggesting that most synaptic Myo6 associates with F-actin alone (Fig. 2 C)" The site of this interaction is postsynaptic because MyoVI 1) binds AMPARs (Fig.6) and 2) mediates endocytosis of AMPAR (postsynaptic NT-receptor) in dendrites (Fig.7/8). Moreover, Myosins are known actin-binding proteins.. Experimental description: M&M: Sv/wt (Myo6sv/J) mice were purchased from The Jackson Laboratory For immunohistochemistry 1-yr-old C57/B6J mice (The Jackson Laboratory) were used. C57/B6J mouse brains or Lewis rat brain regions were homogenised and used for PSD fractionations IPs were done by extracts made from adult rat brain.

Annotated activities:
1. activity of Myo6 [PMID 15657400]
   occurs in: postsynaptic actin cytoskeleton (part of glutamatergic synapse (part of hippocampal formation)) [PMID 15657400]

Gene products: Myo6